Canagliflozin
Rattus norvegicus, Comparative Toxicogenomics Database, MeSH D000068896

Canagliflozin results in decreased expression of protein:
- Chrm1 (PMID 28837785)
- Pth (PMID 25289773)

Canagliflozin results in increased expression of:
- Havcr1 (PMID 25130857)

Canagliflozin results in increased expression of protein:
- Lhb (PMID 25289773)

Interactions in context:
- Canagliflozin inhibits the reaction [Scopolamine results in increased activity of ACHE protein] (PMID 28837785)
- Canagliflozin inhibits the reaction [[Streptozocin co-treated with Dietary Fats] results in increased activity of ACHE protein] (PMID 27566243)
- Canagliflozin inhibits the reaction [Doxorubicin results in increased phosphorylation of AKT1 protein] (PMID 39631538)
- Canagliflozin inhibits the reaction [Doxorubicin results in increased expression of BAX protein] (PMID 39631538)
- Canagliflozin affects the reaction [Scopolamine results in decreased expression of CHRM1 protein] (PMID 28837785)
- Canagliflozin inhibits the reaction [Doxorubicin results in increased phosphorylation of MTOR protein] (PMID 39631538)
- Canagliflozin inhibits the reaction [Doxorubicin results in decreased expression of SIRT1 protein] (PMID 39631538)
- 6-chloro-2,3,4,9-tetrahydro-1H-carbazole-1-carboxamide inhibits the reaction [Canagliflozin inhibits the reaction [Doxorubicin results in increased expression of SQSTM1 protein]] (PMID 39631538)
- Canagliflozin inhibits the reaction [Doxorubicin results in increased expression of SQSTM1 protein] (PMID 39631538)

Effects on cell and tissue processes:
- Canagliflozin results in increased biomineral tissue development, in Kidney Pelvis (PMID 28916336)
- Canagliflozin results in increased biomineral tissue development, in Kidney Medulla (PMID 28916336)
- Canagliflozin results in increased biomineral tissue development, in Kidney Cortex (PMID 28916336)
- Glucose deficiency inhibits the reaction [Canagliflozin results in increased biomineral tissue development], in Kidney Pelvis (PMID 28916336)
- Glucose deficiency inhibits the reaction [Canagliflozin results in increased biomineral tissue development], in Kidney Medulla (PMID 28916336)
- Glucose deficiency inhibits the reaction [Canagliflozin results in increased biomineral tissue development], in Kidney Cortex (PMID 28916336)
- Canagliflozin results in decreased calcium ion homeostasis, in Urine (PMID 25289773)
- Canagliflozin results in increased cell population proliferation, in Kidney (PMID 25130857, 28916336)
- Canagliflozin results in increased cell population proliferation, in Adrenal Glands (PMID 25130857, 28916336)
- Glucose deficiency inhibits the reaction [Canagliflozin results in increased cell population proliferation], in Adrenal Glands (PMID 28916336)
- Glucose deficiency inhibits the reaction [Canagliflozin results in increased cell population proliferation], in Kidney (PMID 28916336)
- Canagliflozin inhibits the reaction [Doxorubicin results in decreased cellular metabolic process], in Myocytes, Cardiac, Cell Line, Transformed (PMID 39631538)
- Canagliflozin inhibits the reaction [Doxorubicin results in decreased cellular metabolic process], in Myocytes, Cardiac, Cells, Cultured (PMID 39631538)
- Hydroxychloroquine inhibits the reaction [Canagliflozin inhibits the reaction [Doxorubicin results in decreased cellular metabolic process]], in Myocytes, Cardiac, Cell Line, Transformed (PMID 39631538)
- Hydroxychloroquine inhibits the reaction [Canagliflozin inhibits the reaction [Doxorubicin results in decreased cellular metabolic process]], in Myocytes, Cardiac, Cells, Cultured (PMID 39631538)
- Canagliflozin inhibits the reaction [[Streptozocin co-treated with Dietary Fats] results in decreased dopamine biosynthetic process], in Brain (PMID 27566243)
- Canagliflozin affects glucose import (PMID 28916336)
- Canagliflozin affects the reaction [[Streptozocin co-treated with Dietary Fats] affects glucose metabolic process], in Blood (PMID 27566243)
- Canagliflozin inhibits the reaction [[Streptozocin co-treated with Dietary Fats] results in increased norepinephrine biosynthetic process], in Brain (PMID 27566243)
- 6-chloro-2,3,4,9-tetrahydro-1H-carbazole-1-carboxamide inhibits the reaction [Canagliflozin inhibits the reaction [[Doxorubicin results in increased protein lipidation involved in autophagosome assembly] which results in increased protein import into nucleus]], in Myocytes, Cardiac, Cells, Cultured (PMID 39631538)
- Canagliflozin inhibits the reaction [[Doxorubicin results in increased protein lipidation involved in autophagosome assembly] which results in increased protein import into nucleus], in Myocytes, Cardiac, Cell Line, Transformed (PMID 39631538)
- Canagliflozin inhibits the reaction [[Doxorubicin results in increased protein lipidation involved in autophagosome assembly] which results in increased protein import into nucleus], in Myocytes, Cardiac, Cells, Cultured (PMID 39631538)
- Hydroxychloroquine inhibits the reaction [Canagliflozin inhibits the reaction [[Doxorubicin results in increased protein lipidation involved in autophagosome assembly] which results in increased protein import into nucleus]], in Myocytes, Cardiac, Cell Line, Transformed (PMID 39631538)
- Hydroxychloroquine inhibits the reaction [Canagliflozin inhibits the reaction [[Doxorubicin results in increased protein lipidation involved in autophagosome assembly] which results in increased protein import into nucleus]], in Myocytes, Cardiac, Cells, Cultured (PMID 39631538)
- Canagliflozin inhibits the reaction [Doxorubicin results in increased protein lipidation involved in autophagosome assembly], in Myocytes, Cardiac, Cell Line, Transformed (PMID 39631538)
- Canagliflozin inhibits the reaction [Doxorubicin results in increased protein lipidation involved in autophagosome assembly], in Myocytes, Cardiac, Cells, Cultured (PMID 39631538)
- Hydroxychloroquine inhibits the reaction [Canagliflozin inhibits the reaction [Doxorubicin results in increased protein lipidation involved in autophagosome assembly]], in Myocytes, Cardiac, Cell Line, Transformed (PMID 39631538)
- Canagliflozin affects regulation of anatomical structure size, in Adrenal Glands (PMID 28916336)
- Glucose deficiency inhibits the reaction [Canagliflozin affects regulation of anatomical structure size], in Adrenal Glands (PMID 28916336)
- Canagliflozin affects regulation of urine volume, in Urinary Bladder (PMID 28916336)
- Canagliflozin inhibits the reaction [[Streptozocin co-treated with Dietary Fats] results in decreased serotonin biosynthetic process], in Brain (PMID 27566243)
